One subsystem of OptFlux repository model iJK849, a genome-scale metabolic model of an organism that the file does not name: 1 reaction.

- ATP C10H12N5O13P3 + NAD+ <=> ADP C10H12N5O10P2 + NADP+ in the cytosol. NAD+ kinase (EC 2.7.1.23), no gene assigned.

Subsystem: Nicotinate and nicotinamide metabolism